EC 2.3.1.177: 3,5-dihydroxybiphenyl synthase

Reaction catalysed:
- benzoyl-CoA + 3 malonyl-CoA + 3 H(+) = biphenyl-3,5-diol + 4 CO2 + 4 CoA
Other names: biphenyl synthase; BIS
Comments:
- A polyketide synthase that is involved in the production of the phytoalexin aucuparin.
- 2-hydroxybenzoyl-CoA can also act as substrate but it leads to the derailment product 4-hydroxycoumarin (cf. EC 2.3.1.208).
- This enzyme uses the same starter substrate as EC 2.3.1.151.
Class: Transferases (EC 2.-.-.-) > Acyltransferases (EC 2.3.-.-) > Transferring groups other than amino-acyl groups (EC 2.3.1.-)
Rhea reactions: benzoyl-CoA + 3 malonyl-CoA + 3 H(+) = biphenyl-3,5-diol + 4 CO2 + 4 CoA (RHEA:22292)

Swiss-Prot proteins (1 in 1 organisms):
- Sorbus aucuparia (European mountain ash) (Rowan): BIS1 (Q27Z07)
